Reaction: Na(+) [side 1] + L-tryptophan [side 1] + L-tyrosine [side 2] = Na(+) [side 2] + L-tryptophan [side 2] + L-tyrosine [side 1]
Mass and charge balanced. Transport between compartments.

The same reaction in each source database:
- BiGG: Sodium [cytosol] + L-Tryptophan [cytosol] + L-Tyrosine [extracellular] = L-Tyrosine [cytosol] + Sodium [extracellular] + L-Tryptophan [extracellular]
- VMH: Sodium [extracellular] + L-tyrosine [cytosol] + L-tryptophan [extracellular] => Sodium [cytosol] + L-tryptophan [cytosol] + L-tyrosine [extracellular]

Names: Y+LAT2 Utilized transport

Source identifiers: BiGG r1753, VMH r1753
MetaNetX MNXR105680
